MNXR163695: iridotrial,[reduced NADPH---hemoprotein reductase]:oxygen oxidoreductase

Reaction: 7-deoxyloganetate + [Oxidized NADPH---hemoprotein reductase] + H2O = Iridotrial + [Reduced NADPH---hemoprotein reductase] + O2
Not balanced or not checked.
Compounds:
- 7-deoxyloganetate (MNXM10416; chebi:76846), C10H13O4, charge -1, SMILES C[C@H]1CC[C@@H]2C(C(=O)[O-])=CO[C@@H](O)[C@@H]21
- [Oxidized NADPH---hemoprotein reductase] (MNXM729103; keggC:C03161)
- H2O (WATER; mnx:WATER), H2O, charge 0, SMILES [H]O[H]
- Iridotrial (MNXM1371972; chebi:5968), C10H14O3, charge 0, SMILES C[C@H]1CC[C@H](/C(C=O)=C/O)[C@@H]1C=O
- [Reduced NADPH---hemoprotein reductase] (MNXM728239; keggC:C03024)
- O2 (MNXM735438; chebi:15379), O2, charge 0, SMILES O=O
EC numbers: 1.14.14.161 (nepetalactol monooxygenase)

The same reaction in each source database:
- KEGG R12182 (iridotrial,[reduced NADPH---hemoprotein reductase]:oxygen oxidoreductase): Iridotrial + [Reduced NADPH---hemoprotein reductase] + Oxygen <=> 7-Deoxyloganetate + [Oxidized NADPH---hemoprotein reductase] + H2O
